TRAF1: pathway-derived functional interactions
Reactome functional interaction network. Organism: Homo sapiens.

- TRAF1 acts on [activation, same complex, shared input] BIRC2, BIRC3, RIPK1, TNF, TNFRSF1A, TRADD, TRAF2.
- TRAF1 acts on [activation] MAP2K7, MAP3K1, MAP3K14, NFKBIA, RELA.
- TRAF1 acts on and is acted on by [activation, expression control] NFKB1.
- TRAF1 acts on and is inhibited (-) by [activation, inhibition] TDP2.
- TRAF1 is acted on by [catalysis, same reaction] CASP8.
- TRAF1 is acted on by [catalysis] TAX1BP1, TNFAIP3.
- TRAF1 is acted on by [expression control] BCLAF1, MEF2A.
- TRAF1 is functionally linked, without direction, to [same complex, same reaction, shared input] CASP2, CDK4, FADD, MAP3K5.
- TRAF1 is functionally linked, without direction, to [same complex, shared input] CRADD, LTA, TNFRSF1B.
- TRAF1 is functionally linked, without direction, to [same complex] TANK, TRAF3.
- TRAF1 is functionally linked, without direction, to [same reaction] DAXX, FAS, FASLG.
- TRAF1 is functionally linked, without direction, to [shared input] BAG4.
- TRAF1 is inhibited by (-) [inhibition, same complex, shared input] CD40, CD40LG.